MNXR95121: UDP-galactose:O-glycan 1,3-alpha-D-galactosyltransferase (4hproara(aragal)gal)

Reaction: UDP + Hyp(4-b1)Ara[(2-b1)Ara(2-a1)Gal](3-a1)Gal = UDP-alpha-D-galactose + Hyp(4-b1)Ara(2-b1)Ara(2-a1)Gal
Not balanced or not checked.

The same reaction in each source database:
- BiGG A3GALT1 (UDP-galactose:O-glycan 1,3-alpha-D-galactosyltransferase (4hproara(aragal)gal)): UDP C9H11N2O12P2 + Hyp(4-b1)Ara[(2-b1)Ara(2-a1)Gal](3-a1)Gal = UDPgalactose + Hyp(4-b1)Ara(2-b1)Ara(2-a1)Gal
